Relations of Homo sapiens MIR1914 in Comparative Toxicogenomics Database, through Pathway Commons

MIR1914 is affected by arecoline [PMID 21750350]; biphenyl-4-amine [PMID 24857880]; sodium arsenite [PMID 34032870]; sodium fluoride [PMID 26339601].